Caption: The relative contributions and potential crosstalk between these DNA species remain unknown. Further research is needed to define their origins, regulation, and individual inflammatory consequences. We propose that targeting cytosolic DNA species to prevent cGAS–STING activation represents a promising therapeutic strategy to mitigate inflammaging
Paper: Cytosolic DNA crosstalk in senescence: a new axis of inflammatory signaling?. Zhixun Dou, et al. EMBO J. 2025 Oct;44(19). PMC12489115, F1
Pathway figure: mtDNA, CCFs, and LINE-1 cDNA accumulate in the cytosol of senescent cells and activate the cGAS–STING pathway, leading to SASP expression and inflammaging
